Complex: NFKB1-RELA-UXT complex
Species: Homo sapiens
Database: CORUM
Description: UXT forms a signal-dependent complex with NF-kappaB and is recruited to the NF-kappaB enhanceosome upon stimulation.
Synonyms: NF-kappaB-UXT complex
Functions: nucleus; regulation of DNA-templated transcription; apoptotic process
Cell line: HEK293T cells
Purification: coimmunoprecipitation; electrophoretic mobility supershift assay
Reference: PMID 17620405

Subunits (3):
- NFKB1 (nuclear factor kappa B subunit 1): Nuclear factor NF-kappa-B p105 subunit
- RELA (RELA proto-oncogene, NF-kB subunit): Transcription factor p65
- UXT (ubiquitously expressed prefoldin like chaperone): Protein UXT
